# conserved hypothetical protein (PA2988)

Organism: Pseudomonas aeruginosa PAO1
Location: Cytoplasmic Membrane
General function: lipoprotein transport, lipoprotein localization to outer membrane
Specific function: lipoprotein transporter activity

## Gene Ontology
Component: membrane; integral component of membrane
Function: lipoprotein transporter activity
Process: lipoprotein transport; lipoprotein localization to outer membrane